Arciero2004 - A mathematical model of tumor-immune evasion and siRNA treatment (BioModels MODEL1907310002)

This is a mathematical model consisting of a system of nonlinear ordinary differential equations describing tumor cells and immune effectors, as well as the immuno-stimulatory and suppressive cytokines IL-2 and TGF-Beta.
Publication: A mathematical model of tumor-immune evasion and siRNA treatment | Arciero, J.C., Jackson, T.L., Kirschner, D.E. | American Institute of Mathematical Sciences , 6/ 2019 , DOI: 10.3934/dcdsb.2004.4.39 | Department of Mathematics, University of Michigan, Ann Arbor, Michigan, United States, United States | In this paper a mathematical model is presented that describes growth, immune escape, and siRNA treatment of tumors. The model consists of a system of nonlinear, ordinary differential equations describing tumor cells and immune effectors, as well as the immuno-stimulatory and suppressive cytokines IL-2 and TGF-β. TGF-β suppresses the immune system by inhibiting the activation of effector cells and reducing tumor antigen expression. It also stimulates tumor growth by promoting angiogenesis, explaining the inclusion of an angiogenic switch mechanism for TGF-β activity. The model predicts that increasing the rate of TGF-β production for reasonable values of tumor antigenicity enhances tumor growth and its ability to escape host detection. The model is then extended to include siRNA treatment which suppresses TGF-β production by targeting the mRNA that codes for TGF-β, thereby reducing the presence and effect of TGF-β in tumor cells. Comparison of tumor response to multiple injections of siRNA with behavior of untreated tumors demonstrates the effectiveness of this proposed treatment strategy. A second administration method, continuous infusion, is included to contrast the ideal outcome of siRNA treatment. The model's results predict conditions under which siRNA treatment can be successful in returning an aggressive, TGF-β producing tumor to its passive, non-immune evading state.

Format: SBML (L2V4)

Annotations: isDerivedFrom (1 statement); hasTaxon (1 statement); hasProperty (4 statements); isDescribedBy (1 statement); hasTaxon (1 statement); hasProperty (4 statements); Mathematical Modelling Ontology; Ordinary differential equation model; NCIt Immune Response Process; NCIt Small Interfering RNA; NCIt Tumor Mass; NCIt Immune Response Process; NCIt Small Interfering RNA; NCIt Tumor Mass; isDescribedBy (1 statement)